Organism: Mus musculus

Receptors in cell-cell communication lists:
1. Cd44 (CD44 antigen): listed by Baccin 2020, Cain 2020, ConnectomeDB2025, LIANA mouse consensus, Skelly 2018; inferred from the human pair; ecm ligand; curators' verdict: correct; PMID 8986622
2. A2APM2: listed by OmniPath ligrecextra; PMID 8986622, 16189514
3. Itga1+Itgb1: listed by LIANA mouse consensus
4. Itga10+Itgb1: listed by LIANA mouse consensus
5. Itga11+Itgb1: listed by LIANA mouse consensus
6. Itga2+Itgb1: listed by LIANA mouse consensus

Ligand: Col14a1
Protein name: Collagen alpha-1(XIV) chain